# VSAK1_25095 regulon

Organism: Vibrio shilonii AK1
Source: RegPrecise 3
Regulator type: Transcription factor
Size: 15 genes in 6 operons
Method: comparative genomics reconstruction; positions are relative to the first gene's start codon

Regulated operons:
Operon PA1518
  Sites: TTGTATACAA at -290 (score 4.7); TTGTGTACAT at -99 (score 4.1); TTGTATACAG at -56 (score 4.5)
  PA1518 (VSAK1_24955): 5-hydroxyisourate hydrolase
Operon VSAK1_24895-glcG
  Sites: TTGTATACAA at -294 (score 4.7); TTGTGTACTA at -272 (score 4); TTGTATACAA at -42 (score 4.7)
  VSAK1_24895: malate synthase
  glcG (VSAK1_24890): GLCG PROTEIN
Operon PA1517-uraO-alc-allA-PA1513
  Sites: CTGTATACAA at -313 (score 4.5); ATGTACACAA at -270 (score 4.1); TTGTATACAA at -79 (score 4.7)
  PA1517 (VSAK1_24960): putative uricase
  uraO (VSAK1_24965): Urate oxidase (EC 1.7.3.3)
  alc (VSAK1_24970): Allantoicase (EC 3.5.3.4)
  allA (VSAK1_24975): Ureidoglycolate hydrolase (EC 3.5.3.19)
  PA1513 (VSAK1_24980): conserved hypothetical membrane protein, paralogue of Y20848
Operon VSAK1_25095
  Site: TTGTATACAA at -64 (score 4.7)
  VSAK1_25095: Transcriptional regulator, GntR family
Operon PA1519-VSAK1_24945-VSAK1_24940
  Site: TTGTGTAAAG at -21 (score 3.8)
  PA1519 (VSAK1_24950): Xanthine/uracil/thiamine/ascorbate permease family protein
  VSAK1_24945: Xanthine/uracil permease
  VSAK1_24940: Guanine deaminase (EC 3.5.4.3); Hydroxydechloroatrazine ethylaminohydrolase (EC 3.5.99.3)
Operon VSAK1_24900-VSAK1_24905-VSAK1_24910
  Sites: TTGTATACAA at -280 (score 4.7); TAGTACACAA at -50 (score 4); TTGTATACAA at -28 (score 4.7)
  VSAK1_24900: Glyoxylate carboligase (EC 4.1.1.47)
  VSAK1_24905: Hydroxypyruvate isomerase (EC 5.3.1.22)
  VSAK1_24910: 2-hydroxy-3-oxopropionate reductase (EC 1.1.1.60)

Biological process: Xanthine utilization; Allantoin utilization
Regulator family: GntR/Others
Regulator locus tag: VSAK1_25095
Regulog: VSAK1_25095 - Vibrionales
